COPI Mediated Transport
Signed pathway graph from Reactome. Organism: Homo sapiens.

Arf1-GDP activates or gives rise to (+) Arf1-GTP; GDP
GTP activates or gives rise to (+) Arf1-GTP; GDP
Coatomer:Arf1-GTP Complex is a complex of Arf1-GTP, Coatomer
Coatomer:Arf1-GTP:GAP Complex is a complex of Coatomer:Arf1-GTP Complex, ARFGAP1
phosphate is released or formed from ARFGAP1, Coatomer:Arf1-GTP:GAP Complex
GBF1 activates or gives rise to (+) GDP

Genes (2): ARFGAP1, GBF1